Organism: Homo sapiens
Source: GO Intercell, mainclass

Members (478):
A2M, ABI3BP, ACAN, ACHE, ACTA2, ADAM11, ADAM19, ADAMDEC1, ADAMTS1, ADAMTS10, ADAMTS12, ADAMTS13, ADAMTS14, ADAMTS15, ADAMTS16, ADAMTS17, ADAMTS18, ADAMTS19, ADAMTS2, ADAMTS20, ADAMTS3, ADAMTS4, ADAMTS5, ADAMTS6, ADAMTS7, ADAMTS8, ADAMTS9, ADAMTSL2, ADAMTSL3, ADAMTSL4, ADAMTSL5, ADIPOQ, AEBP1, AGRN, AGT, AHSG, ALPL, AMBP, AMELX, AMELY, AMTN, ANG, ANGPTL2, ANGPTL6, ANOS1, ANXA1, ANXA11, ANXA2, ANXA2P2, ANXA4
ANXA5, ANXA6, ANXA7, ANXA8, APLP1, APOE, ASPN, BCAM, BCAN, BGN, BMPER, C17orf58, C1QA, C1QB, C1QC, C6orf15, CASK, CBLN1, CBLN4, CCBE1, CCDC80, CCN1, CCN2, CCN3, CCN4, CCN5, CCN6, CD151, CD248, CDH13, CDH2, CHADL, CHI3L1, CILP, CLC, CLEC14A, CLEC3B, CLIC3, CMA1, COCH, COL10A1, COL11A1, COL11A2, COL12A1, COL13A1, COL14A1, COL15A1, COL16A1, COL17A1, COL18A1
COL19A1, COL1A1, COL1A2, COL20A1, COL21A1, COL22A1, COL23A1, COL24A1, COL25A1, COL26A1, COL27A1, COL28A1, COL2A1, COL3A1, COL4A1, COL4A2, COL4A3, COL4A4, COL4A5, COL4A6, COL5A1, COL5A2, COL5A3, COL6A1, COL6A2, COL6A3, COL6A5, COL6A6, COL7A1, COL8A1, COL8A2, COL9A1, COL9A2, COL9A3, COLEC12, COLQ, COMP, CPA3, CRELD1, CRISP3, CRISPLD2, CSPG4, CSTB, CTHRC1, CTSB, CTSC, CTSD, CTSF, CTSG, CTSH
CTSL, CTSS, CTSZ, CXCL12, DAG1, DCN, DGCR6, DLG1, DMBT1, DMP1, DPT, DSPP, DST, ECM1, ECM2, EDIL3, EFEMP1, EFEMP2, EFNA5, EGFL6, EGFL7, EGFLAM, ELANE, ELN, EMID1, EMILIN1, EMILIN2, EMILIN3, ENAM, ENTPD1, ENTPD2, EPYC, ERBIN, ESM1, EYS, F12, F13A1, F2, F3, F7, F9, FBLN1, FBLN2, FBLN5, FBLN7, FBN1, FBN2, FBN3, FCGBP, FCN1
FGA, FGB, FGF1, FGFBP3, FGG, FGL2, FLG, FLRT1, FLRT2, FLRT3, FMOD, FN1, FRAS1, FREM1, FREM2, FREM3, GDF10, GDF15, GFOD2, GH1, GLG1, GPC1, GPLD1, GREM1, HAPLN1, HAPLN2, HAPLN3, HAPLN4, HMCN1, HMCN2, HPSE, HPSE2, HPX, HRG, HRNR, HSD17B12, HSPG2, HTRA1, ICAM1, IFNA2, IGFBP7, IHH, IL7, IMPG1, IMPG2, INHBE, ITGB4, ITIH1, ITIH2, ITIH4
ITIH5, KAZALD1, KERA, KNG1, L1CAM, LAD1, LAMA1, LAMA2, LAMA3, LAMA4, LAMA5, LAMB1, LAMB2, LAMB3, LAMB4, LAMC1, LAMC2, LAMC3, LEFTY2, LGALS1, LGALS3, LGALS3BP, LGALS4, LGALS9, LMAN1, LMAN1L, LOX, LOXL1, LOXL2, LTBP1, LTBP2, LTBP3, LTBP4, LUM, MATN1, MATN2, MATN3, MDK, MEGF9, MEPE, MFAP1, MFAP2, MFAP4, MFAP5, MFGE8, MGP, MMP1, MMP10, MMP11, MMP12
MMP13, MMP14, MMP15, MMP16, MMP17, MMP19, MMP2, MMP20, MMP21, MMP23B, MMP24, MMP25, MMP26, MMP27, MMP28, MMP3, MMP7, MMP8, MMP9, MMRN1, MMRN2, MST1, MUC17, MUC2, MUC4, MUC5AC, MUC5B, MUC6, MXRA5, NAV2, NCAM1, NCAN, NDNF, NID1, NID2, NPNT, NTN1, NTN4, OC90, OGN, OLFML2A, OLFML2B, OMD, OPTC, OTOG, OTOGL, OVGP1, P3H1, P3H2, PAPLN
PCOLCE, PCSK6, PDGFB, PF4, PHOSPHO1, PI3, PLAT, PLG, PODN, PODNL1, POSTN, PRELP, PRG2, PRG3, PRG4, PRSS1, PRSS2, PRTN3, PTPRZ1, PTX3, PXDN, PZP, RARRES2, RBP3, RELL2, RELN, RTBDN, S100A10, S100A4, S100A6, S100A7, S100A8, S100A9, SBSPON, SDC2, SDC3, SEMA3B, SEMA7A, SERAC1, SERPINA1, SERPINA3, SERPINA5, SERPINB1, SERPINB12, SERPINB6, SERPINB8, SERPINB9, SERPINC1, SERPINE1, SERPINE2
SERPINF1, SERPINF2, SERPING1, SERPINH1, SFRP1, SFRP2, SHH, SLPI, SMOC1, SMOC2, SNED1, SPARC, SPN, SPOCK1, SPOCK2, SPOCK3, SPON1, SPON2, SRGN, SRPX, SRPX2, SSC5D, SSPOP, SULF1, TECTA, TECTB, TFIP11, TFPI2, TGFB1, TGFB1I1, TGFB2, TGFB3, TGFBI, TGM2, TGM4, THBS1, THBS2, THBS3, THBS4, THSD4, TIMP1, TIMP2, TIMP3, TIMP4, TINAG, TINAGL1, TNC, TNFRSF11B, TNN, TNR
TNXB, TPSAB1, TPSB2, UCMA, USH2A, VCAN, VEGFA, VIT, VTN, VWA1, VWA2, VWC2, VWF, WNT11, WNT2, WNT2B, WNT3, WNT4, WNT5A, WNT5B, WNT6, WNT7A, WNT8A, ZAN, ZP1, ZP2, ZP3, ZP4

Category: ecm